L-leucine biosynthesis in Syntrophotalea carbinolica (strain DSM 2380 / NBRC 103641 / GraBd1) (Pelobacter carbinolicus)

Class: Amino-acid biosynthesis

Sub-pathway: L-leucine from 3-methyl-2-oxobutanoate
Step 3 of 4: 3-isopropylmalate dehydrogenase, gene leuB (Pcar_1904), UniProt Q3A3B2, EC 1.1.1.85
  (2R,3S)-3-isopropylmalate + NAD(+) = 4-methyl-2-oxopentanoate + CO2 + NADH [RHEA:32271]
  Cofactors: Mg(2+), Mn(2+)
  Location: Cytoplasm
  Evidence for the pathway: by sequence model
